Relations of Homo sapiens FAM72A in Comparative Toxicogenomics Database, through Pathway Commons
Pathway Commons computed the links between genes from records about chemicals. Many just mean that two genes share a chemical or a treatment in the cited papers.

FAM72A is affected by CGP 52608 [PMID 28238834]; N-Nitrosopyrrolidine [PMID 32234424]; aflatoxin B1 [PMID 27153756]; all-trans-retinoic acid [PMID 33167477]; amosite asbestos [PMID 29626692]; antimycin A [PMID 33512557]; azoxystrobin [PMID 33512557]; bisphenol A [PMID 25181051, 29275510, 30816183, 32528016]; deguelin [PMID 33512557]; doxorubicin [PMID 29803840]; fenpyroximate [PMID 33512557]; lucanthone [PMID 21148553]; perfluorooctanoic acid [PMID 36326898]; phenylmercury acetate [PMID 26272509]; picoxystrobin [PMID 33512557]; pyrimidifen [PMID 33512557]; rotenone [PMID 32937126, 33512557]; sodium arsenite [PMID 29301061]; sulforaphane [PMID 31838189]; sunitinib [PMID 31533062]; thifluzamide [PMID 33512557]; trichostatin A [PMID 26272509].
FAM72A is in a complex with RORA.